Organism: Pseudomonas savastanoi pv. phaseolicola (strain 1448A / Race 6) (Pseudomonas syringae pv. phaseolicola (strain 1448A / Race 6))

Sub-pathway: L-valine from pyruvate
Step 2 of 4: Ketol-acid reductoisomerase (NADP(+)), gene ilvC (PSPPH_0874), UniProt Q48N66, EC 1.1.1.86
  (2R)-2,3-dihydroxy-3-methylbutanoate + NADP(+) = (2S)-2-acetolactate + NADPH + H(+) [RHEA:22068]
  (2R,3R)-2,3-dihydroxy-3-methylpentanoate + NADP(+) = (S)-2-ethyl-2-hydroxy-3-oxobutanoate + NADPH + H(+) [RHEA:13493]
  Cofactors: Mg(2+)
  Evidence for the pathway: by sequence model
Step 3 of 4: Dihydroxy-acid dehydratase, gene ilvD (PSPPH_0460), UniProt Q48PA6, EC 4.2.1.9
  (2R)-2,3-dihydroxy-3-methylbutanoate => 3-methyl-2-oxobutanoate + H2O [RHEA:24809]
  (2R,3R)-2,3-dihydroxy-3-methylpentanoate => (S)-3-methyl-2-oxopentanoate + H2O [RHEA:27694]
  Cofactors: [2Fe-2S] cluster, Mg(2+)
  Evidence for the pathway: by sequence model

Pathway: L-valine biosynthesis (amino-acid biosynthesis) in Pseudomonas savastanoi pv. phaseolicola (strain 1448A / Race 6) (Pseudomonas syringae pv. phaseolicola (strain 1448A / Race 6)).
